Disruption of sodium channel gating kinetics leads to Disruption, action potential generation
Key event relationship 2625, AOP-Wiki
Upstream event: Disruption of sodium channel gating kinetics
Downstream event: Disruption, action potential generation

Taxa (evidence): Vertebrates (high), Invertebrates (high)
Life stages: All life stages (high)
Sex: Male (high), Female (high)

Part of:
- Binding to voltage gate sodium channels during development leads to cognitive impairment (AOP 442)

Description:
Modification of VGSC kinetics may be represented by an alteration in the channel opening or closing. Some modifications, such as blocking by TTX, directly prevent the generation of an action potential. Other VGSC kinetic kinetics may shift the membrane potential required to trigger an action potential. Modification of VGSC kinetics may also be represented by slowing down the activation and inactivation of the channel. This slowing of the timeline increases the channel opening time producing a population of channels that remain open when unmodified channels have closed. A direct consequence of persistent channel opening is depolarization of the membrane to action potential threshold and the induction of repetitive firing of the cell.
However, if the channel is held open for a sufficiently long period, the membrane potential eventually becomes depolarized to the point that generation of action potentials is not possible (depolarization-dependent block). Thus, the effects of disruption VGSC kinetics on the action potential are qualitatively different based on the time the channel remains open and this can be measured electrophysiologically. A limited chemically-induced increase in channel opening will lead to repetitive firing while a prolonged opening blocks action potential generation (Shafer et al., 2005).

Biological plausibility:
The biological plausibility of KER2 (Altered kinetics of sodium channel leads to Disruption in action potential generation) is strong. The rising phase of an action potential is caused by the opening of voltage-gated sodium channels. These ion channels are activated once the cell’s membrane potential reaches a threshold and open immediately. The electrochemical gradients drive sodium into the cell causing a strong and abrupt depolarization characteristic of an action potential. The falling phase of the action potential is caused by the inactivation of the VGSCs stopping further sodium influx, and the opening of voltage-gated potassium channels. As K+ concentrations inside the cell are very high, channels open and the current flow out serves to restore the membrane potential toward its resting state. However, the efflux of K+ ions is large leading to a hyperpolarisation (undershoot phase) of the membrane potential. Ultimately the voltage-gated K+ channels close and the membrane potential returns to its resting state. This is very well-established textbook knowledge. While it is well accepted that various combinations of channel types in a cell can give rise to differences in the shape and time course of the action potential, the underlying biological principles and relationships between VGSC and action potentials are maintained. Expression of VGSCs is spatially and temporally dependent and have differential expression during CNS development. As in the adult, binding to VGSC isoforms will also disrupt the channel gating kinetics and action potential generation in the developing brain (see reviews by Shafer et al., 2005; Soderlund et al., 2002).

Empirical evidence:
The empirical evidence of KER2 is strong. As described in KE2, natural toxins like TTX bind to VGSC and block all electrical activity including action potentials. The relationship of VGSC and action potential generation has been widely demonstrated with a variety of other stressors (e.g., local anesthetics, anticonvulsants and other pharmacological agents (Hwang et al., 2020; Lee et al., 2015). A large body of literature on pyrethroids insecticides has confirmed their ability to alter action potential firing in both insect and mammalian peripheral and central in vitro and in vivo preparations. These studies have been extensively reviewed (Soderlund et al., 2002; Narahashi et al., 1998; Bloomquist, 1996).
Dose and temporal concordance
Although it is well established that altered kinetics of VGSC lead to disruption of action potentials, due to the “all or none” firing characteristics of neuronal action potentials, it is difficult to demonstrate dose-concordance for this specific KER. However, there are examples in the literature showing dose concordance between concentration of pyrethroid insecticides and action potential generation. For deltamethrin and permethrin, changes in VGSC kinetics and disruption of the action potential are reported in vitro at concentration between 0.01 to 1 mM, in hippocampal or neocortical neurons from postnatal day 2–4 pups (Meyer et al., 2008; Cao et al., 2011). Similarly, Song and Narahashi (1995; 1996) demonstrated dose concordance for tetramethrin. As described here and in KER1, there is substantial evidence of dose-related effects of pyrethroid insecticides.
Like the temporal concordance between binding of compound to the VGSC and altered kinetics (KER1), alteration of VGSC kinetics and membrane excitability/action potential generation also occur very quickly. Thus, temporal concordance is difficult to demonstrate directly using experimental approaches. As mentioned, pyrethroid effects have been described as “use-dependent”. As such, increased modification of the channel with repeated depolarizations results in further disruption of action potentials.

Uncertainties and inconsistencies:
Evidence supporting this KER is derived nearly entirely from in vitro experiments, as it is not possible to measure directly sodium channel function in vivo, only proxies of it. However, in vivo recordings of action potentials demonstrate repeated firing in both mammalian and non-mammalian species, supporting that the KER relationship exists across species and in intact nervous systems. Additional uncertainty exists due to the diversity of different sodium channel subunits and understanding their role in the action potential. Thus, the exact compositions of sensitive channels are not characterized. With respect to temporal relationships, different pyrethroid compounds exhibit differing levels of use dependence (Soderlund, 2010), which can be influenced by channel type. However, the level of evidence supporting this KER in the peer-reviewed literature is abundant and the confidence in this KER is high.

Known modulating factors:
As noted above, the composition of different VGSC channel subunits, as well as compositions of voltage-gated potassium and calcium channels in the cell, can influence the overall shape and timing of the action potential. This includes changes that might be the result of developmentally specific expression of channels and subunits.

Quantitative understanding:
Generation of action potentials and the roles of different ion channels in action potential generation and propagation are well understood, and described by the Hodgkin-Huxley model, so theoretically, a quantitative model could be constructed that incorporates alterations in VGSC kinetics and links to action potential generation. It has been estimated than an increased in opening time of a small percentage of VGSCs (< 1% of the VGSCs in a neuron) is all that is required to trigger repetitive firing of that neuron, and an accelerated cycling of the naïve VGSC to cycle through their resting/open/inactivation stages (Narahashi, 1996). Computational models of VGSC conductance and action potential generation have been published (Santha-Kumar et al., 2005). These models exemplify both dose and temporal concordance between these two KEs.

Response-response relationship:
The relationship between alteration of VGSC kinetics and action potential generation has been modeled in neuroblastoma cells for tetramethrin (Mohan et al., 2006; Molnar and Hickman, 2014). However, the extent to which this model has been extended to other pyrethroids is not clear.

Time scale:
The KE channel opening lasts micro-seconds and modification by compounds occurs quickly, but in the case of state dependence, can be exacerbated with repeated depolarization. Action potential typically last less than a millisecond under normal biological conditions. Modification of the VGSC by pyrethroids can result in repeated firing of action potentials that occur for hundreds of milliseconds (e.g., Song and Narahashi, 1996). Thus, KER happens within milliseconds to microsecond time-scale.

Feedback loops:
As described above, the state-dependent interaction of pyrethroids can result in exacerbation of effects with repeated depolarizations. When VGSC inactivation occurs at for short intervals, action potentials are fired repetitively. Such is the case for permethrin and other Type I pyrethroids. By contrast, pyrethroids (type II) prolonged VGSC inactivation for a longer period, depolarizing the membrane potential to the point that action potentials can no longer be generated - depolarization-dependent block (Shafer et al., 2005).

Taxonomic applicability:
The relationship between activity of VGSC and action potential generation is well described in the literature and highly conserved from low-level phyla (e.g. planarians) to humans, is present in both sexes and throughout development (Smith and Walsh, 2020).

References:
Bloomquist JR. Ion channels as targets for insecticides. Annu Rev Entomol. 1996; 41:163-90.
Cao Z, Shafer TJ and Murray TF, 2011. Mechanisms of pyrethroid insecticide-induced stimulation of calcium influx in neocortical neurons, Journal of Pharmacology and Experimental Therapeutics, 336 (1), 197–205. American Society for Pharmacology and Experimental Therapeutics. doi: https://doi.org/10.1124/jpet.110.171850
Hwang, K.S., Kan, H., Kim, S.S., Chae, J.S., Yang, J.Y., Shin, D.S., Ahn, S.H., Ahn, J.H., Cho, J.H., Jang, I.S., Shin, J., Joo, J., Kim, C.H., Bae, M.A. (2020) Efficacy and pharmacokinetics evaluation of 4-(2-chloro-4-fluorobenzyl)-3-(2-thienyl)-1,2,4-oxadiazol-5(4H)-one (GM-90432) as an anti-seizure agent. Neurochemistry international. 141:104870.
Lee KH, Lee H, Yang CH, Ko JS, Park CH, Woo RS, Kim JY, Sun W, Kim JH, Ho WK, Lee SH. Bidirectional Signaling of Neuregulin-2 Mediates Formation of GABAergic Synapses and Maturation of Glutamatergic Synapses in Newborn Granule Cells of Postnatal Hippocampus. J Neurosci. 2015 Dec 16;35(50):16479-93.
Meyer DA, Carter JM, Johnstone AF and Shafer TJ, 2008. Pyrethroid modulation of spontaneous neuronal excitability and neurotransmission in hippocampal neurons in culture. Neurotoxicology, 29(2), 213–225. doi: 10.1016/j.neuro.2007.11.005.
Mohan DK, Molnar P, Hickman J. Toxin detection based on action potential shape analysis using a realistic mathematical model of differentiated NG108-15 cells. J.Biosens Bioelectron. 2006 Mar 15;21(9):1804-11. doi: 10.1016/j.bios.2005.09.008. Epub 2006 Feb 3.PMID: 16460924 Morgan and Soltesz, 2008
Molnar P, Hickman J Modeling of action potential generation in NG108-15 cells. J.Methods Mol Biol. 2014;1183:253-61. doi: 10.1007/978-1-4939-1096-0_16.PMID: 25023314
Narahashi T, 1996. Neuronal ion channels as the target sites of insecticides. Pharmacology and Toxicology, 79(1), 1–14.
Narahashi T, Aistrup GL, Lindstrom JM, Marszalec W, Nagata K, Wang F, Yeh JZ. Ion channel modulation as the basis for general anesthesia. Toxicol Lett. 1998 Nov 23;100-101:185-91. doi: 10.1016/s0378-4274(98)00184-2. PMID: 10049141.
Santhakumar V, Aradi I, Soltesz I. (2005). Role of mossy fiber sprouting and mossy cell loss in hyperexcitability: a network model of the dentate gyrus incorporating cell types and axonal topography. Journal of neurophysiology. 93
Shafer TJ, Meyer DA and Crofton KM, 2005. Developmental neurotoxicity of pyrethroid insecticides: critical review and future research needs. Environmental Health Perspectives, 113(2), 123–136. https://doi.org/10.1289/ehp.7254
Smith RS, Walsh CA. Ion Channel Functions in Early Brain Development. Trends Neurosci. 2020 Feb;43(2):103-114. doi: 10.1016/j.tins.2019.12.004. Epub 2020 Jan 17. PMID: 31959360; PMCID: PMC7092371.
Soderlund DM, Clark JM, Sheets LP, Mullin LS, Piccirillo VJ, Sargent D,and Weiner ML, 2002. Mechanisms of pyrethroid neurotoxicity: implications for cumulative risk assessment. Toxicology, 171(1), 3–59.
Soderlund DM. State-Dependent Modification of Voltage-Gated Sodium Channels by Pyrethroids. Pestic Biochem Physiol. 2010 Jun 1;97(2):78-86. doi: 10.1016/j.pestbp.2009.06.010.PMID: 20652092
Song JH, Narahashi T. Modulation of sodium channels of rat cerebellar Purkinje neurons by the pyrethroid tetramethrin. J Pharmacol Exp Ther. 1996 Apr;277(1):445-53.PMID: 8613953
Song JH, Narahashi T. Selective block of tetramethrin-modified sodium channels by (+/-)-alpha-tocopherol (vitamin E). J Pharmacol Exp Ther. 1995 Dec;275(3):1402-11.